Marketed drugs targeting the VEGF/VEGFR axis and its downstream signaling pathway
Increase in Vascular Endothelial Growth Factor (VEGF) Expression and the Pathogenesis of iMCD-TAFRO. Gordan Srkalovic, et al. Biomedicines. 2024 Jun;12(6). PMC11201201, F5

Marketed drugs targeting the VEGF/VEGFR axis and its downstream signaling pathway. Figure presents drugs marketed around the world with principal mode of action grouping them into ones that act on interaction of VEGF and VEGF-R, those that inhibit tyrosine kinase and those that interact or block downstream signaling through one of the three major pathways. Reproduced with permission from Wang, L., Liu, W-Q., Broussy, S. Han, B. and Fang H. Recent advances of anti-angiogenic inhibitors targeting VEGF/VEGFR axis. Front Pharmacol, 2024, 14, 1307860, doi: 10.3389/fphar.2023.1307860 [46]

Candidate Homo sapiens genes, from OCR of the figure and alias matching: DLL4, VEGFA, VEGFB, VEGFC, VEGFD, PGF, KDR, FLT1, FLT4, KRAS, HRAS, NRAS, PIK3CA, PIK3CB, PIK3CD, PIK3CG, PIK3R3, PIK3R4, PIK3R5, PIK3R6, PIK3R1, PIK3R2, NCK1, ZHX2, ARAF, BRAF, RAF1, AKT1, AKT2, AKT3, CRK, MAPK14, MAPK1, AIMP2, GRAP2, AHSA1, POLDIP2, MAPK11, MAPK12, MAPK13, MAP2K7, MAP2K1, MAP2K2, EPHB2, MAPK3, MAPKAPK2, MTOR, TK1, TK2
